Glycolysis in Staphylococcus saprophyticus subsp. saprophyticus (strain ATCC 15305 / DSM 20229 / NCIMB 8711 / NCTC 7292 / S-41)

Class: Carbohydrate degradation

Sub-pathway: D-glyceraldehyde 3-phosphate and glycerone phosphate from D-glucose
Step 2 of 4: Glucose-6-phosphate isomerase, gene pgi (SSP1813), UniProt Q49WA1, EC 5.3.1.9
  alpha-D-glucose 6-phosphate = beta-D-fructose 6-phosphate [RHEA:11816]
  Location: Cytoplasm
  Evidence for the pathway: by sequence model

Sub-pathway: D-glyceraldehyde 3-phosphate from glycerone phosphate
Step 1 of 1: Triosephosphate isomerase, gene tpiA (SSP1914), UniProt Q49W01, EC 5.3.1.1
  D-glyceraldehyde 3-phosphate = dihydroxyacetone phosphate [RHEA:18585]
  Location: Cytoplasm
  Function: Involved in the gluconeogenesis. Catalyzes stereospecifically the conversion of dihydroxyacetone phosphate (DHAP) to D-glyceraldehyde-3-phosphate (G3P).
  Evidence for the pathway: by sequence model

Sub-pathway: pyruvate from D-glyceraldehyde 3-phosphate
Step 2 of 5: Phosphoglycerate kinase, gene pgk (SSP1915), UniProt Q49W00, EC 2.7.2.3
  (2R)-3-phosphoglycerate + ATP = (2R)-3-phospho-glyceroyl phosphate + ADP [RHEA:14801]
  Location: Cytoplasm
  Evidence for the pathway: by sequence model
Step 3 of 5: 2,3-bisphosphoglycerate-dependent phosphoglycerate mutase, gene gpmA (SSP0483), UniProt Q49ZZ2, EC 5.4.2.11
  (2R)-2-phosphoglycerate = (2R)-3-phosphoglycerate [RHEA:15901]
  Function: Catalyzes the interconversion of 2-phosphoglycerate and 3-phosphoglycerate.
  Evidence for the pathway: by sequence model
Step 3 of 5: 2,3-bisphosphoglycerate-independent phosphoglycerate mutase, gene gpmI (SSP1913), UniProt Q49W02, EC 5.4.2.12
  (2R)-2-phosphoglycerate = (2R)-3-phosphoglycerate [RHEA:15901]
  Cofactors: Mn(2+)
  Function: Catalyzes the interconversion of 2-phosphoglycerate and 3-phosphoglycerate.
  Evidence for the pathway: by sequence model
Step 4 of 5: Enolase, gene eno (SSP1912), UniProt Q49W03, EC 4.2.1.11
  (2R)-2-phosphoglycerate = phosphoenolpyruvate + H2O [RHEA:10164]
  Cofactors: Mg(2+)
  Location: Cytoplasm. Secreted. Cell surface
  Function: Catalyzes the reversible conversion of 2-phosphoglycerate (2-PG) into phosphoenolpyruvate (PEP). It is essential for the degradation of carbohydrates via glycolysis.
  Evidence for the pathway: by sequence model
Step 5 of 5: Pyruvate kinase, gene pyk (SSP1069), UniProt Q49YC7, EC 2.7.1.40
  pyruvate + ATP = phosphoenolpyruvate + ADP + H(+) [RHEA:18157]
  Cofactors: Mg(2+), K(+)
